L-valine biosynthesis in Listeria innocua serovar 6a (strain ATCC BAA-680 / CLIP 11262)

Class: Amino-acid biosynthesis

Sub-pathway: L-valine from pyruvate
Step 2 of 4: Ketol-acid reductoisomerase (NADP(+)), gene ilvC (lin2093), UniProt Q92A29, EC 1.1.1.86
  (2R)-2,3-dihydroxy-3-methylbutanoate + NADP(+) = (2S)-2-acetolactate + NADPH + H(+) [RHEA:22068]
  (2R,3R)-2,3-dihydroxy-3-methylpentanoate + NADP(+) = (S)-2-ethyl-2-hydroxy-3-oxobutanoate + NADPH + H(+) [RHEA:13493]
  Cofactors: Mg(2+)
  Function: Involved in the biosynthesis of branched-chain amino acids (BCAA). Catalyzes an alkyl-migration followed by a ketol-acid reduction of (S)-2-acetolactate (S2AL) to yield (R)-2,3-dihydroxy-isovalerate. In the isomerase reaction, S2AL is rearranged via a Mg-dependent methyl migration to produce 3-hydroxy-3-methyl-2-ketobutyrate (HMKB). In the reductase reaction, this 2-ketoacid undergoes a metal-dependent reduction by NADPH to yield (R)-2,3-dihydroxy-isovalerate.
  Evidence for the pathway: by sequence model
Step 3 of 4: Dihydroxy-acid dehydratase, gene ilvD (lin2090), UniProt Q92A32, EC 4.2.1.9
  (2R)-2,3-dihydroxy-3-methylbutanoate => 3-methyl-2-oxobutanoate + H2O [RHEA:24809]
  (2R,3R)-2,3-dihydroxy-3-methylpentanoate => (S)-3-methyl-2-oxopentanoate + H2O [RHEA:27694]
  Cofactors: [2Fe-2S] cluster, Mg(2+)
  Evidence for the pathway: by sequence model
